pantothenate amidohydrolase
KEGG reaction R02474

Equation:
Pantothenate + H2O <=> (R)-Pantoate + beta-Alanine

Compounds:
* H2O (C00001, H2O)
* beta-Alanine (C00099, C3H7NO2)
* (R)-Pantoate (C00522, C6H12O4)
* Pantothenate (C00864, C9H17NO5)

Substrate-product pairs:
* beta-Alanine / Pantothenate (RC00096)
* (R)-Pantoate / Pantothenate (RC00141)

Pathways:
* Pantothenate and CoA biosynthesis (map00770)
* Metabolic pathways (map01100)
* Biosynthesis of secondary metabolites (map01110)

Enzymes:
* pantothenase (EC 3.5.1.22)

Cross-references:
* RHEA: 12451
